5-hydroxyuridine(34) in tRNA + S-adenosyl-L-methionine = 5-methoxyuridine(34) in tRNA + S-adenosyl-L-homocysteine + H(+)
Rhea reaction RHEA:60524

Left side:
- 5-hydroxyuridine(34) in tRNA: GENERIC:13381; reactive part 5-(hydroxy)uridine 5'-phosphate residue (CHEBI:136877, position 34)
- S-adenosyl-L-methionine [S-adenosyl-L-methionine zwitterion]: CHEBI:59789; formula C15H23N6O5S, charge 1; SMILES C[S+](CC[C@H]([NH3+])C(=O)[O-])C[C@H]1O[C@@H](n2cnc3c(N)ncnc32)[C@H](O)[C@@H]1O
Right side:
- 5-methoxyuridine(34) in tRNA: GENERIC:15591; reactive part 5-methoxyuridine 5'-phosphate residue (CHEBI:143860)
- S-adenosyl-L-homocysteine [S-adenosyl-L-homocysteine zwitterion]: CHEBI:57856; formula C14H20N6O5S, charge 0; SMILES Nc1ncnc2c1ncn2[C@@H]1O[C@H](CSCC[C@H]([NH3+])C(=O)[O-])[C@@H](O)[C@H]1O
- H(+) [hydron]: CHEBI:15378; formula H, charge 1; SMILES [H+]
Reaction SMILES (left to right): *O[C@H]1[C@@H](O)[C@H](N2C=C(O)C(=O)NC2=O)O[C@@H]1COP(*)(=O)[O-].C[S+](CC[C@H]([NH3+])C(=O)[O-])C[C@H]1O[C@@H](N2C=NC3=C2N=CN=C3N)[C@H](O)[C@@H]1O>>*O[C@H]1[C@@H](O)[C@H](N2C=C(OC)C(=O)NC2=O)O[C@@H]1COP(*)(=O)[O-].NC1=NC=NC2=C1N=CN2[C@@H]1O[C@H](CSCC[C@H]([NH3+])C(=O)[O-])[C@@H](O)[C@H]1O.[H+]
Status: approved, chemically balanced.

Enzymes curated in Swiss-Prot (1 proteins, 1 organisms):
- Bacillus subtilis (strain 168): trmR, tRNA 5-hydroxyuridine methyltransferase (O32036; experimental; PMID:29982645)

Literature: PMID:29982645
